Organism: Saccharomyces cerevisiae S288C
Source: YMDB

Reactions of these enzymes among the pathway's metabolites:
1. 5,10-Methenyltetrahydrofolic acid + water => N10-Formyl-THF + hydron; enzyme: C-1-tetrahydrofolate synthase, mitochondrial (MIS1)
2. water + 5,10-Methenyltetrahydrofolic acid => N5-Formyl-THF; enzyme: Aminomethyltransferase, mitochondrial (GCV1)
3. Adenosine triphosphate + N5-Formyl-THF => (6R)-5,10-Methenyltetrahydrofolic acid + phosphate + ADP; enzyme: 5-formyltetrahydrofolate cyclo-ligase (FAU1)
4. (6R)-5,10-Methenyltetrahydrofolic acid + water <=> N10-Formyl-THF + hydron; enzyme: C-1-tetrahydrofolate synthase, mitochondrial (MIS1), C-1-tetrahydrofolate synthase, cytoplasmic (ADE3)

Proteins:
Phosphoribosylglycinamide formyltransferase (ADE8, YDR408C, P04161); Serine hydroxymethyltransferase, cytosolic (SHM2, YLR058C, P37291); Serine hydroxymethyltransferase, mitochondrial (SHM1, YBR263W, P37292); Dihydrofolate reductase (DFR1, YOR236W, P07807); Thymidylate synthase (TMP1, YOR074C, P06785); C-1-tetrahydrofolate synthase, mitochondrial (MIS1, YBR084W, P09440); Methionyl-tRNA formyltransferase, mitochondrial (FMT1, YBL013W, P32785); C-1-tetrahydrofolate synthase, cytoplasmic (ADE3, YGR204W, P07245); Aminomethyltransferase, mitochondrial (GCV1, YDR019C, P48015); 5-formyltetrahydrofolate cyclo-ligase (FAU1, YER183C, P40099); Methylenetetrahydrofolate dehydrogenase [NAD+] (MTD1, YKR080W, Q02046); Methylenetetrahydrofolate reductase 1 (MET12, YPL023C, P46151); Methylenetetrahydrofolate reductase 2 (MET13, YGL125W, P53128)

Metabolites:
Dihydrofolic acid; N10-Formyl-THF; Tetrahydrofolic acid; 5,10-Methenyltetrahydrofolic acid; 5-Methyltetrahydrofolic acid; 5,10-Methylene-THF; N5-Formyl-THF; 5,6,7,8-Tetrahydrofolic acid; (6R)-5,10-Methenyltetrahydrofolic acid; 5-Formyltetrahydrofolic acid; 10-Formyltetrahydrofolic acid; (6R)-5,10-methylenetetrahydrofolic acid; 5,10-Methenyltetrahydrofolate

Pathway: One carbon pool by folate